A lipid-related gene of Arabidopsis thaliana (LIPID MAPS Proteome Database).

EC Number: 2.4.99.18
Catalytic Activity: Dolichyl diphosphooligosaccharide + [protein]- L-asparagine = dolichyl diphosphate + a glycoprotein with the oligosaccharide chain attached by N-beta-D-glycosyl linkage to a protein L-asparagine.
Disruption Phenotype: Salt/osmotic sensitivity associated with root tip growth arrest and swelling and the induction of lateral roots. {ECO:0000269 PubMed:12972670}.
Function: Catalytic subunit of the N-oligosaccharyl transferase (OST) complex which catalyzes the transfer of a high mannose oligosaccharide from a lipid-linked oligosaccharide donor to an asparagine residue within an Asn-X-Ser/Thr consensus motif in nascent polypeptide chains. N-glycosylation occurs cotranslationally and the complex associates with the Sec61 complex at the channel-forming translocon complex that mediates protein translocation across the endoplasmic reticulum (ER). SST3A seems to be involved in complex substrate specificity (By similarity). Controls adaptive responses to salt/osmotic stress. Acts as a key glycosylation determinant for EFR function during plant innate immunity. {ECO:0000250, ECO:0000269 PubMed:12972670, ECO:0000269 PubMed:19763086, ECO:0000269 PubMed:19763087}.
Pathway: Protein modification; protein glycosylation.
Similarity: Belongs to the STT3 family. {ECO:0000305}.
Subcellular Location: Endoplasmic reticulum membrane {ECO:0000269 PubMed:16618929, ECO:0000269 PubMed:22923678}; Multi- pass membrane protein {ECO:0000269 PubMed:16618929, ECO:0000269 PubMed:22923678}.
Subunit: Component of the oligosaccharyltransferase (OST) complex. {ECO:0000250}.
Tissue Specificity: Expressed in the root and in the shoot. {ECO:0000269 PubMed:12972670}.
KEGG pathways: N-Glycan biosynthesis; Protein processing in endoplasmic reticulum
GO function: oligosaccharyl transferase activity (IEA)
GO process: protein glycosylation (IEA); regulation of response to osmotic stress (IMP); response to salt stress (IMP)
GO component: endoplasmic reticulum (IDA); integral component of membrane (IEA); membrane (IDA); plasma membrane (IDA)
Domains: Oligosaccharyl transferase, STT3 subunit

Together, these records describe STT3A, dolichyl-diphosphooligosaccharide--protein glycosyltransferase subunit STT3A (Arabidopsis thaliana).